tetrabromobisphenol A
Sparus aurata, Comparative Toxicogenomics Database, MeSH C020806

Interactions in context:
- tetrabromobisphenol A inhibits the reaction [Triiodothyronine binds to TTR protein] (PMID 17553549)
